# NGF-NGFR complex

Organism: Homo sapiens

## Subunits
Tumor necrosis factor receptor superfamily member 16 (NGFR, UniProt P08138). Plays a role in the regulation of the translocation of GLUT4 to the cell surface in adipocytes and skeletal muscle cells in response to insulin, probably by regulating RAB31 activity, and thereby contributes to the regulation of insulin-dependent glucose uptake (By similarity). Low affinity receptor which can bind to NGF, BDNF, NT-3, and NT-4. Can mediate cell survival as well as cell death of neural cells. Necessary for the circadian oscillation of the clock genes ARNTL/BMAL1, PER1, PER2 and NR1D1 in the suprachiasmatic nucleus (SCN) of the brain and in liver and of the genes involved in glucose and lipid metabolism in the liver.
Beta-nerve growth factor (NGF, UniProt P01138). Nerve growth factor is important for the development and maintenance of the sympathetic and sensory nervous systems. Extracellular ligand for the NTRK1 and NGFR receptors, activates cellular signaling cascades through those receptor tyrosine kinase to regulate neuronal proliferation, differentiation and survival. Inhibits metalloproteinase dependent proteolysis of platelet glycoprotein VI (PubMed:20164177).

## Reactions it takes part in
1-phosphatidylinositol 4,5-bisphosphate phosphodiesterase gamma-1 + Lysophosphatidic acid receptor 4 => NGF-NGFR complex + [Tumor necrosis factor receptor superfamily member 16 (NGFR):DPM2-KLK2-NGF complex] + Lysophosphatidic acid receptor 4 + 1-phosphatidylinositol 4,5-bisphosphate phosphodiesterase gamma-1
DPM2-KLK2-NGF complex + Tumor necrosis factor receptor superfamily member 16 (NGFR) => [NGF-NGFR complex:DPM2-KLK2-NGF complex:Tumor necrosis factor receptor superfamily member 16 (NGFR):1-phosphatidylinositol 4,5-bisphosphate phosphodiesterase gamma-1 (PLCG1):Lysophosphatidic acid receptor 4]
Tumor necrosis factor receptor superfamily member 16 (NGFR) + Beta-nerve growth factor + Kallikrein-2 (KLK2) + Dolichol phosphate-mannose biosynthesis regulatory protein (DPM2) => [NGF-NGFR complex:DPM2-KLK2-NGF complex:Tumor necrosis factor receptor superfamily member 16 (NGFR):1-phosphatidylinositol 4,5-bisphosphate phosphodiesterase gamma-1 (PLCG1):Lysophosphatidic acid receptor 4]
DPM2-KLK2-NGF complex => [NGF-NGFR complex:DPM2-KLK2-NGF complex:Tumor necrosis factor receptor superfamily member 16 (NGFR):1-phosphatidylinositol 4,5-bisphosphate phosphodiesterase gamma-1 (PLCG1):Lysophosphatidic acid receptor 4]
1-phosphatidylinositol 4,5-bisphosphate phosphodiesterase gamma-1 (PLCG1) + Lysophosphatidic acid receptor 4 => [NGF-NGFR complex:DPM2-KLK2-NGF complex:Tumor necrosis factor receptor superfamily member 16 (NGFR):1-phosphatidylinositol 4,5-bisphosphate phosphodiesterase gamma-1 (PLCG1):Lysophosphatidic acid receptor 4]
DPM2-KLK2-NGF complex + Tumor necrosis factor receptor superfamily member 16 (NGFR) + 1-phosphatidylinositol 4,5-bisphosphate phosphodiesterase gamma-1 (PLCG1) + Lysophosphatidic acid receptor 4 => [NGF-NGFR complex:DPM2-KLK2-NGF complex:Tumor necrosis factor receptor superfamily member 16 (NGFR):1-phosphatidylinositol 4,5-bisphosphate phosphodiesterase gamma-1 (PLCG1):Lysophosphatidic acid receptor 4]
[NGF-NGFR complex:DPM2-KLK2-NGF complex:Tumor necrosis factor receptor superfamily member 16 (NGFR):1-phosphatidylinositol 4,5-bisphosphate phosphodiesterase gamma-1 (PLCG1):Lysophosphatidic acid receptor 4] + Water => PIP2